Decreased steroidogenesis, Increased Apoptosis of Adult Leydig Cells
Key event 648, AOP-Wiki

Level of organisation: Tissue
Organ: testis
Component: process apoptotic process (GO:0006915), object Leydig cell (CL:0000178), action increased

Part of:
- Modulation of Adult Leydig Cell Function Subsequent to Proteomic Alterations in the Adult Leydig Cell (AOP 70, as key event)